PpGpp biosynthesis in Mycoplasmoides pneumoniae (strain ATCC 29342 / M129 / Subtype 1) (Mycoplasma pneumoniae)

Class: Purine metabolism

Sub-pathway: ppGpp from GDP
Step 1 of 1: Probable guanosine-3',5'-bis(diphosphate) 3'-pyrophosphohydrolase, gene spoT (MPN_397), UniProt P75386, EC 3.1.7.2
  guanosine 3',5'-bis(diphosphate) + H2O = GDP + diphosphate + H(+) [RHEA:14253]
  Cofactors: Mn(2+)
  Function: In eubacteria ppGpp (guanosine 3'-diphosphate 5'-diphosphate) is a mediator of the stringent response that coordinates a variety of cellular activities in response to changes in nutritional abundance. This enzyme catalyzes the degradation of ppGpp into GDP. It may also be capable of catalyzing the synthesis of ppGpp (By similarity).
